# 2,5-diamino-6-(ribosylamino)-4(3H)-pyrimidinone 5'-phosphate reductase
EC 1.1.1.302
Class: Oxidoreductases > Acting on the CH-OH group of donors > With NAD+ or NADP+ as acceptor
Systematic name: 2,5-diamino-6-(5-phospho-D-ribosylamino)pyrimidin-4(3H)-one:NAD(P)+ oxidoreductase
Also called: 2,5-diamino-6-ribosylamino-4(3H)-pyrimidinone 5'-phosphate reductase; MjaRED; MJ0671 (gene name)

[Reaction]
  2,5-diamino-6-(5-phospho-D-ribitylamino)pyrimidin-4(3H)-one + NAD(P)+ = 2,5-diamino-6-(5-phospho-D-ribosylamino)pyrimidin-4(3H)-one + NAD(P)H + H+

[Reactions in KEGG]
  2,5-Diamino-6-(5-phospho-D-ribosylamino)pyrimidin-4(3H)-one + NADH + H+ <=> 2,5-Diamino-6-(5-phospho-D-ribitylamino)pyrimidin-4(3H)-one + NAD+ (R09375)
  2,5-Diamino-6-(5-phospho-D-ribosylamino)pyrimidin-4(3H)-one + NADPH + H+ <=> 2,5-Diamino-6-(5-phospho-D-ribitylamino)pyrimidin-4(3H)-one + NADP+ (R09376)

[Substrates]
  2,5-diamino-6-(5-phospho-D-ribitylamino)pyrimidin-4(3H)-one; NAD+; NADP+

[Products]
  2,5-diamino-6-(5-phospho-D-ribosylamino)pyrimidin-4(3H)-one; NADH; NADPH; H+

[Pathways]
  Riboflavin metabolism (map00740)
  Metabolic pathways (map01100)

[Comment]
  The reaction proceeds in the opposite direction. A step in riboflavin biosynthesis, NADPH and NADH function equally well as reductant. Differs from EC 1.1.1.193 [5-amino-6-(5-phosphoribosylamino)uracil reductase] since it does not catalyse the reduction of 5-amino-6-ribosylaminopyrimidine-2,4(1H,3H)-dione 5'-phosphate [1].

[Orthologs]
  2,5-diamino-6-(ribosylamino)-4(3H)-pyrimidinone 5'-phosphate reductase (RIB7, arfC, K14654): budding yeast RIB7

[History]
  EC 1.1.1.302 created 2010, modified 2011

[References]
  Graupner M et al. The pyrimidine nucleotide reductase step in riboflavin and F(420) biosynthesis in archaea proceeds by the eukaryotic route to riboflavin. J Bacteriol 184:1952-7 (2002) PMID:11889103
  Chatwell L et al. Biosynthesis of riboflavin: structure and properties of 2,5-diamino-6-ribosylamino-4(3H)-pyrimidinone 5'-phosphate reductase of Methanocaldococcus jannaschii. J Mol Biol 359:1334-51 (2006) PMID:16730025
